IMD, Toll, and Jak/STAT immune pathway genes modulation in R
Modulation of IMD, Toll, and Jak/STAT Immune Pathways Genes in the Fat Body of Rhodnius prolixus During Trypanosoma rangeli Infection. Agustín Rolandelli, et al. Front Cell Infect Microbiol. 2020;10:598526. PMC7848085, F6

IMD, Toll, and Jak/STAT immune pathway genes modulation in R. prolixus during long-term infection with T. rangeli. Possible scenario: (A) When T. rangeli infects the digestive tract of R. prolixus, it causes a systemic decrease in the activation of the Toll (by upregulating the levels of the inhibitor Rp-Cactus) and IMD (by downregulating the TF Rp-Relish) immune pathways, which allows the setting of the infection. This modulation of the immune response would also trigger the multiplication of the first parasites that reach the hemocoel, which proliferate and establish the infection in the hemolymph. (B) During hemolymph infection, the systemic inhibition of the IMD pathway remains (downregulation of Rp-Relish) but not the repression in the Toll pathway (Rp-Cactus levels return to basal); and the systemic activity of the Jak/STAT immune pathway is now also diminished (downregulation of the TF Rp-STAT). In consequence, parasite loads in the hemolymph and the digestive tract increase.
